A compound

## Properties
  Formula: C27H29O15R2

## Reactions
  p-Coumaroyl-CoA + this compound <=> CoA + Anthocyanidin 3-glucoside-5-hydroxycinnamoylglucoside (R05163, EC 2.3.1.153)
  UDP-glucose + Anthocyanidin 3-O-beta-D-glucoside <=> UDP + this compound (R10262, EC 2.4.1.298)

## Classification
  Glycosides > O-glycosides > Anthocyanin glycosides > Glycosylated cyanidin

The compound described above: Anthocyanidin-3,5-diglucoside
KEGG compound C06361
Also called: Anthocyanidin 3,5-di-O-beta-D-glucoside

## Comment
  Generic compound in reaction hierarchy

## Cross-references
  PubChem: 8597
